# Acción de los Fullerenos 2 (PW126984)

Organism: Homo sapiens
Category: Drug Action

## Proteins
NADH dehydrogenase [ubiquinone] 1 alpha subcomplex subunit 8 (NDUFA8, P51970); Cytochrome b-c1 complex subunit Rieske, mitochondrial (UQCRFS1, P47985); Cytochrome c oxidase subunit 7A1, mitochondrial (COX7A1, P24310); Glutathione synthetase (GSS, P48637); Extracellular superoxide dismutase [Cu-Zn] (SOD3, P08294); 5'-nucleotidase (NT5E, P21589); Dual oxidase 2 (DUOX2, Q9NRD8); Nuclear factor erythroid 2-related factor 1 (NFE2L1, Q14494); Serine-protein kinase ATM (ATM, Q13315)

## Compounds and other labels in the diagram
Electron; Oxygen; Protein